Grid1 (MGI:MGI:95812)
Organism: Mus musculus
Type: Gene Ontology causal activity model

Annotated activities:
- Grid1 has protein binding; input Gopc [PMID 12372286]